Increased, Non-genomic signaling leads to Altered, Gene Expression
Key event relationship 1302, AOP-Wiki
Upstream event: Increased, Non-genomic signaling
Downstream event: Altered, Gene Expression

Part of:
- Estrogen receptor activation leading to breast cancer (AOP 200)